MNXR153950: reaction in the MetaNetX namespace

Reaction: CoA (MNXM727276) + 3'-S-hydroxy-pravastatin-tetranor (MNXM744434) = 3'-S-hydroxy-pravastatin-tetranor-CoA (MNXM744435) + H2O (WATER)
Not balanced or not checked.

The same reaction in each source database:
- BiGG 3HPVSTEThc: Coenzyme A + H+ + 3'-S-hydroxy-pravastatin-tetranor = H2O H2O + 3'-S-hydroxy-pravastatin-tetranor-CoA
